# Polyribonucleotide nucleotidyltransferase (pnp, PA4740); also called Polynucleotide phosphorylase, PNPase

Organism: Pseudomonas aeruginosa PAO1
Location: Cytoplasm.
General function: Involved in RNA binding
Specific function: Involved in mRNA degradation. Hydrolyzes single-stranded polyribonucleotides processively in the 3'- to 5'-direction

## Reactions
RNA + Phosphate <=> RNA + ADP
RNA + Phosphate <=> RNA + CDP
RNA + Phosphate <=> NDP
RNA(n+1) + Inorganic phosphate => RNA(n) + a nucleoside diphosphate

## Metabolites
ADP; CDP; Guanosine diphosphate; Inorganic phosphate; Phosphate; Uridine 5'-diphosphate

## Gene Ontology
Component: intracellular membrane-bounded organelle; membrane-bounded organelle; mitochondrion; organelle
Function: 3'-5' exonuclease activity; 3'-5'-exoribonuclease activity; binding; catalytic activity; exonuclease activity; hydrolase activity; hydrolase activity, acting on ester bonds; nuclease activity; nucleic acid binding; nucleotidyltransferase activity; polyribonucleotide nucleotidyltransferase activity; RNA binding; transferase activity; transferase activity, transferring phosphorus-containing groups
Process: cellular macromolecule metabolic process; macromolecule metabolic process; metabolic process; mRNA catabolic process; RNA catabolic process; RNA metabolic process; RNA processing